deoxycholate + 3'-phosphoadenylyl sulfate = deoxycholate 3-sulfate + adenosine 3',5'-bisphosphate + H(+)
Rhea reaction RHEA:77203

Left side:
- deoxycholate: CHEBI:23614; formula C24H39O4, charge -1; SMILES C[C@H](CCC(=O)[O-])[C@H]1CC[C@H]2[C@@H]3CC[C@@H]4C[C@H](O)CC[C@]4(C)[C@H]3C[C@H](O)[C@]12C
- 3'-phosphoadenylyl sulfate [3'-phosphonato-5'-adenylyl sulfate(4−)]: CHEBI:58339; formula C10H11N5O13P2S, charge -4; SMILES Nc1ncnc2c1ncn2[C@@H]1O[C@H](COP(=O)([O-])OS(=O)(=O)[O-])[C@@H](OP(=O)([O-])[O-])[C@H]1O
Right side:
- deoxycholate 3-sulfate [3α-sulfodeoxycholate(2−)]: CHEBI:195622; formula C24H38O7S, charge -2; SMILES C[C@H](CCC(=O)[O-])[C@H]1CC[C@H]2[C@@H]3CC[C@@H]4C[C@H](OS(=O)(=O)[O-])CC[C@]4(C)[C@H]3C[C@H](O)[C@]12C
- adenosine 3',5'-bisphosphate [adenosine 3',5'-bismonophosphate(4−)]: CHEBI:58343; formula C10H11N5O10P2, charge -4; SMILES Nc1ncnc2c1ncn2[C@@H]1O[C@H](COP(=O)([O-])[O-])[C@@H](OP(=O)([O-])[O-])[C@H]1O
- H(+) [hydron]: CHEBI:15378; formula H, charge 1; SMILES [H+]
Reaction SMILES (left to right): [H][C@]12CC[C@]3([H])[C@]([H])(C[C@H](O)[C@@]4(C)[C@@]3([H])CC[C@]4([H])[C@H](C)CCC(=O)[O-])[C@@]1(C)CC[C@@H](O)C2.NC1=NC=NC2=C1N=CN2[C@@H]1O[C@H](COP(=O)([O-])OS(=O)(=O)[O-])[C@@H](OP(=O)([O-])[O-])[C@H]1O>>[H][C@]12CC[C@]3([H])[C@]([H])(C[C@H](O)[C@@]4(C)[C@@]3([H])CC[C@]4([H])[C@H](C)CCC(=O)[O-])[C@@]1(C)CC[C@@H](OS(=O)(=O)[O-])C2.NC1=NC=NC2=C1N=CN2[C@@H]1O[C@H](COP(=O)([O-])[O-])[C@@H](OP(=O)([O-])[O-])[C@H]1O.[H+]
Status: approved, chemically balanced.

Enzymes curated in Swiss-Prot (5 proteins, 4 organisms):
- Homo sapiens (Human): SULT2A1, Sulfotransferase 2A1 (Q06520; physiological direction left-to-right; experimental; PMID:20102295)
- Rattus norvegicus (Rat): Sult2a1, Sulfotransferase 2A1 (P15709; physiological direction left-to-right; by similarity); Sult2a6, Sulfotransferase 2A6 (P22789; physiological direction left-to-right; experimental; PMID:2754334)
- Macaca fascicularis (Crab-eating macaque) (Cynomolgus monkey): SULT2A1, Sulfotransferase 2A1 (P52842; physiological direction left-to-right; by similarity)
- Mus musculus (Mouse): Sult2a1, Sulfotransferase 2A1 (P52843; physiological direction left-to-right; by similarity)

Literature: PMID:2754334, PMID:20102295
